Rab1a (MGI:MGI:97842)
GO-CAM causal activity model. Organism: Mus musculus.

Annotated activities:
- Rab1a acts causally upstream of or within intracellular protein transport [author statement supported by traceable reference: PMID 11042173]
- Rab1a acts causally upstream of or within endoplasmic reticulum to Golgi vesicle-mediated transport [sequence orthology: PMID 15728249]
Other statements:
- Rab1a (located in Golgi apparatus) [direct assay: PMID 11042173]